Organism: Escherichia coli K-12
Cofactors: Pyridoxal 5'-phosphate
EC: 2.4.1.1
Copies in the complex: 2

Function
Involved in phosphorylase activity. Phosphorylase is an important allosteric enzyme in carbohydrate metabolism. Enzymes from different sources differ in their regulatory mechanisms and in their natural substrates. However, all known phosphorylases share catalytic and structural properties.

Reactions catalysed
α-D-glucose-1-phosphate + Amylose <=> Phosphate + Glycogen
Maltotetraose + Phosphate => Maltotriose + α-D-glucose-1-phosphate

Enzyme or complex: maltodextrin phosphorylase (Maltodextrin phosphorylase, malP, UniProt P00490)